MRPL19 (mitochondrial ribosomal protein L19)
Signalling relations curated in SPIKE. Organism: Homo sapiens.

Interacts with: SMURF2 (Y2H) [PMID 18157088]; MAGEC1 (Y2H) [PMID 17145710]; TRIM63 (Y2H) [PMID 18157088]